Reduced environmental pH leading to thinner shells in Mytilus edulis
Adverse outcome pathway 321, AOP-Wiki. Short name: Thinner shells in Mytilus Edulis due to ocean acidifcation

Abstract:
Despite contemporary scientific efforts focusing on better understanding the consequences of ocean acidification, the overwhelming abundance of novel findings may be undermining the applications of studies. Climate research may benefit from the development of a conceptual framework synthesizing the sequential cascade of responses initiated by environmental stressors, termed Adverse Outcome Pathways (AOP) (Ankley et al., 2010).
Preliminary AOP for Mytilus edulis indicates that OA has a myriad of repercussions across biological levels, with multiple potential adverse outcomes to consider. The impacts are interconnected and demonstrate how molecular processes may affect whole-organism processes. The studies considering M. edulis provide a comprehensive AOP as it is a well-studied species, with most impacts at individual (whole-organism) level.
Based on the evidence gathered to design this AOP, the following pathway was developed from the MIE of reduced environmental pH leading to alterations in genes encoding calcification and metabolic pathways. Following such alterations, signifcant changes were documented at cellular and organ level, including an imbalance in acid-base status, which led to the deregulation of growth and development at the individual level. Ultimately, such impacts resulted in the decline of populations. However, it is essential to note that these outcomes were not observed unilaterally.
Indeed, frequent variation in outcomes was observed across studies. In particular, variations in the pathway was documented between sexes, life stages and temporal scales. Despite such variation the application of the AOP framework offers a unique perspective synthesizing our current understanding. Moreover, future research progressing our understanding on synergistic effects would further improve the efficacy of AOPs in climate research (Falkenberg et al., 2013).

No key events are listed yet.

Background:
Over the past two decades, it is estimated that over half of global carbon dioxide emissions has been absorbed by the oceans (Sabine et al., 2004), resulting in the average oceanic pH declining by 0.1 units compared to pre-industrial levels in a process termed ocean acidification (OA) (Caldeira et al., 2005).
Predictions have mainly focused on surface ocean waters resulting in weak representation for coastal ecosystems and taxonomic groups within them (Fabri et al., 2008) despite their socioeconomic value (Falkenberg and Tubb 2017). One such group are the molluscs, which are used as valuable ecological models and represent a taxon of widespread aqua cultural importance in coastal systems (Costanza et al., 1997). Additionally, molluscs are comparatively well studied in terms of climate related impacts and therefore provide extensive information useful to be used in novel frameworks (e.g. see review by Gazeau et al 2013).
Ocean acidification is recognised to impact the physiology, behaviour and evolution of molluscs (Kroeker et al. 2010; Gazeau et al. 2013). Organisms with calcium carbonate-based shells may be particularly susceptible due to the dependence of shell formation on pH and carbon chemistry (Beniash et al. 2010; Tomanek et al. 2011; Parker et al. 2012). However, the severity of impacts is unclear as calcifying organisms may be resilient to highly variable coastal environments (Duarte et al. 2013) and are also known to exhibit varying sensitivities depending on biological context including factors such as life stage, community composition and nutritional status (Kroeker et al., 2013). Moreover, the effects of acidification are known to synergistically interact with other anthropogenic stressors, such as toxicants (Cao et al., 2018, 2019) and climatic stressors, particularly ocean warming (Kroeker et al., 2013).
Climate research may benefit from the development of a conceptual framework synthesizing the sequential cascade of responses initiated by environmental stressors, termed Adverse Outcome Pathways (AOP) (Ankley et al., 2010). AOPs were first developed in 1992 and have been used primarily for toxicology purposes in order to collect key information on the sequential consequences of toxicants across biological processes (see Figure 1). Since being implemented, the adoption of AOPs has gained momentum leading to the design of online databases gathering information on a myriad of stressors and their impacts around the globe (https://aopwiki.org/). AOPs are used to synthesize information for actions plans, establishing risk assessments supported by empirical data on biological context and spatiotemporal trends aiming to improve risk characterization of targeted species to particular stressors (Ankley et al., 2010). To date, the AOP framework has yet to be used to address ocean acidification, with few examples applied to climate science even if AOPs can incorporate vital biological pathways impacted by climatic stressors (Hooper et al., 2013). Indeed, the effects of anthropogenic climate change (e.g. increased temperatures, hypoxia or acidification) are akin to human derived toxicants as they represent a potentially lethal threat to organisms that have yet to experience such severe and frequent alterations in environmental conditions. Thus, AOPs would provide a unique and comprehensive tool using a risk assessment approach to climate related impacts on ecosystems and the species within them (Falkenberg et al., 2018; Hooper et al., 2013).

Domain of applicability:
Life stages
Acidification is recognised to impact Mytilus edulis across life stages from larval form through to adult stages. However, sensitivity varies considerably in response to acidification. In particular, embryonic and larval stages are known to be most susceptible to acidifcation, with considerable reductions in size and development resulting in higher mortality (Gazeau et al., 2013; Thomsen et al., 2015).
For the majority of bivalve species and some gastropods that are more primitive, fertilization occurs in the surrounding water; for example, eggs and sperm of bivalves are shed into the suprabranchial cavity where they are released into the water column with the exhalant current (Barnes 1974).
Our knowledge of the impacts of ocean acidification on the fertilization on broadcast spawning shelled molluscs is based on a limited number of studies (9), covering only seven species (Table 2). CO2-induced hypercapnia is believed to have a narcotic effect on sperm, reducing its speed and motility, thereby reducing fertilization success (Havenhand et al. 2008; Byrne 2011; Reuter et al. 2011).
Thus, the present AOP provides an insight into a mechanistic process capable of affecting mussels across life stages. Nonetheless, the variations described above is indicative of the consideration required to extract the exact consequences expected from acidifcation.
Other species
The effects of ocean acidification on the growth and shell production by juvenile and adult shelled molluscs are variable among species and even within the same species, precluding the drawing of a general picture (see Gazeau et al., 2013). This is, however, not the case for pteropods, with all species tested so far, being negatively impacted by ocean acidification.
Ubiquitous elements? Cellular changes, genes and reactions in other bivalves – similar? Spatiotemporal differences in populations?
The present AOP may be applicable to other bivalve species as the process of calcification is similar across taxa (REFs).
Physiology and behavioural changes for other taxa or groups
In the mussel M. edulis, for example, exposure to elevated CO2 of 1,120 latm (-0.3 pH unit) for 60 days led to a significant increase in SMR (Thomsen and Melzner 2010). In juveniles of the oyster C. virginica, exposure to elevated CO2 of *3,300 latm (-0.7 pH unit) for 20 weeks, a level much higher than that used in the previous study (and therefore not shown in Fig. 4), caused an increase in SMR which was accompanied by a decrease in both shell and somatic growth and survival (Beniash et al. 2010). A number of other shelled mollusc species have also suffered reduced survival following chronic exposure to elevated CO2 (snail S. lubuanus, Shirayama and Thornton 2005; mussel M. edulis, Berge et al. 2006; clam M. mercenaria, Green et al. 2009; oyster C. virginica, Dickinson et al. 2012; clam T. squamosa, Watson et al. 2012b).
In the limpet Patella vulgata (Marchant et al. 2010), mussels Perna viridis (Liu and He 2012) and M. galloprovincialis (Fernandez-Reiriz et al. 2012) and oyster Pinctada fucata (Liu and He 2012), there was no observable change in SMR during exposure to elevated CO2 (see Fig. 4). Trade-offs in energy allocation may still exist, however, such that metabolic stimulation occurs in one tissue whereas metabolic depression occurs in another (Lannig et al. 2010).
Other stressors
The data suggest for several shelled molluscan species that ocean acidification combined with ocean warming may have even greater impacts than those documented for ocean acidification alone. This is the case, for instance, for the fluted giant clam (Tridacna squamosa) which showed much lower survival when low pH was combined with higher temperature (Watson et al. 2012b).

Essentiality of the key events:
- Biological plausibility: Is there a mechanistic (i.e. structural or functional) relationship between KEup and KE down consistent with established biological knowledge?
YES – known physiological processes
- Empirical support: Does the empirical evidence support that a change in the KEup leads to an appropriate change in the KE down? Does KEup occur at lower doses and earlier time points than KE down and is the incidence of KEup higher than that for KE down?
Type of studies?
Variation in results?
Maybe a non linear relationship between OA amount and thinning of shells
- Uncertainties and Inconsistencies: conditions for KE to be fulfilled or not, what might interfere with outcomes e.g. dose responses, individual variations, adaptation & acclimation potential
Spatiotemporal variations – biological context etc.

Weight of evidence:
Increased abundance of studies in recent years.
Ample reviews on the topic considering numerous perspectives.
Finally, even identical species have shown differing responses of fertilization to ocean acidification. For example, gametes of the Pacific oyster, C. gigas, from populations in Japan (Kurihara et al. 2007) and Sweden (Havenhand and Schlegel 2009) experienced no reduction in percentage fertilization, sperm swimming speed and motility (sperm tested only in the Swedish population) when reared at elevated pCO2 of 1,000–2,300 latm (-0.3 to -0.8 pH unit).
This suggests that intraspecific variation may exist between populations due to both environmental and genetic differences that may lead to within-species differences in fertilization response to ocean acidification stress
The results of the studies to date suggest that for a number of shelled mollusc species, ocean acidification will cause a rise in the cost of maintenance and a shift in energy budgets, unless acclimation across life-history stages or evolutionary adaptation occurs. The tissue and mechanisms responsible for such cost increments have not been identified; however, comparative findings in fish gills indicate that elevated costs of ion and acid–base regulation in gill tissue may be involved (Deigweiher et al. 2009). Future studies would benefit from assessment of the effects of ocean acidification on the entire energy budget of shelled molluscs to identify whether altered partitioning of the energy budget is occurring and which critical fitness-sustaining processes will be most vulnerable.
Very few studies focusing on the effect of ocean acidification on shelled molluscs actually report on the level and on the variations in pH in the ecosystem the organisms were taken from (e.g. Thomsen et al. 2010).

Potential applications:
Despite being crucial physiological traits for ecological success, very little is known of the effects of ocean acidification on shelled mollusc health and the potential for shelled mollusc species to resist predators and/or disease. Bibby et al. (2008) showed an effect of acidification (-0.2 to -1.1 pH unit) on the immune response of the blue mussel (M. edulis).
Finally, differences in the accumulation of metals have also been documented in juveniles of the clam, Ruditapes philippinarum, where metal accumulation (Zn, Pb, Cu, Ni, Cr, Hg, As; but not Cd) was found to increase upon exposure to elevated pCO2 for 28 days (-1.0 pH unit; Lopez et al. 2010). This highlights the potential ecotoxicological consequences that may be associated with ocean acidification stress in addition to the developmental and physiological effects that have been documented.
Risk assessments
Ecosystem mangament
Conservation
In addition, shelled molluscs have a significant economic value as the global shellfish aquaculture industry reached a global value of US$ 13.1 billion in 2008 (FAO 2008). In recent decades, severe declines in shelled mollusc populations have been reported. Surveys conducted annually along the coast of British Columbia have shown a decline of up to 80 % in some populations since 1978 (Hankewich and Lessard 2006). Moreover, in hatcheries located on the northwest coast of the USA, there has been a year-by-year decline in the survival of oyster larvae since 2005, which appears to be connected to the upwelling of acidified deep waters shifting coastward and associated near-shore ocean acidification (Barton et al. 2012). Indeed, Feely et al. (2008) have noticed that even though seasonal upwelling of waters undersaturated with aragonite (one of the most soluble metastable forms of calcium carbonate) is a natural feature on the northern California shelf, the uptake of anthropogenic CO2 has increased the affected area over recent decades.